A KEGG ortholog group

Functional classification:
  KEGG Orthology (KO) > Brite Hierarchies > Protein families: signaling and cellular processes > Transporters
  Transporters > Other transporters > Electrochemical potential-driven transporters

This ortholog is high-affinity iron transporter.
KEGG ortholog K07243
Symbol: FTR, FTH1, efeU

Genes in model organisms:
  Saccharomyces cerevisiae (budding yeast): FTH1, FTR1
  Bacillus subtilis subsp. subtilis 168: efeU
  Schizosaccharomyces pombe (fission yeast): fip1
  Pseudomonas aeruginosa PAO1: PA5248
  Synechocystis sp. PCC 6803: slr0964

Cross-references:
  COG: COG0672
  GO: 0005381
  TC: 2.A.108.1 2.A.108.2

References:
  Cao J et al. EfeUOB (YcdNOB) is a tripartite, acid-induced and CpxAR-regulated, low-pH Fe2+ transporter that is cryptic in Escherichia coli K-12 but functional in E. coli O157:H7. Mol Microbiol 65:857-75 (2007) doi:10.1111/j.1365-2958.2007.05802.x
  Eide DJ. The molecular biology of metal ion transport in Saccharomyces cerevisiae. Annu Rev Nutr 18:441-69 (1998) PMID:9706232
